Reaction: H2O + Benzyloxycarbonyl-Thr-Leu-p-nitroanilide <-> 4-Nitroaniline + Benzyloxycarbonyl-Thr-Leu (SABIO-RK)

Bacillus subtilis: subtilisin (EC 3.4.21.62).
  H2O + Benzyloxycarbonyl-Thr-Leu-p-nitroanilide => 4-Nitroaniline + Benzyloxycarbonyl-Thr-Leu; rate law Michaelis-Menten; pH 8.5, 25 °C; kcat/Km(Benzyloxycarbonyl-Thr-Leu-p-nitroanilide) 9150 M^-1 s^-1, Km(Benzyloxycarbonyl-Thr-Leu-p-nitroanilide) 0.00036 M, kcat 3.3 s^-1